Crp regulon
Synechococcus elongatus PCC 7942, RegPrecise 3

Effector: Cyclic 3',5'-AMP
Regulator family: CRP
Regulator locus tag: Synpcc7942_1243
Regulog: Crp - Cyanobacteria
Regulator type: Transcription factor
Regulation mode: repressor (activator)
Size: 2 genes in 2 operons
Method: comparative genomics reconstruction; positions are relative to the first gene's start codon

Regulated operons:
- ackA. Site: TGTGATTAAGCACACA at -63 (score 4.2). Genes: ackA (Synpcc7942_2079): Acetate kinase (EC 2.7.2.1).
- SYNPCC7002_A0129. Site: AATGACATCAATCACG at -1 (score 4.1). Genes: SYNPCC7002_A0129 (Synpcc7942_1969): Transcription regulator, AbrB family.
